RHEA:44256: 1-(9Z)-octadecenoyl-2-(9Z,12Z)-octadecadienoyl-sn-glycero-3-phosphoethanolamine + 1,2-di-(9Z-octadecenoyl)-sn-glycerol = 1,2-di-(9Z)-octadecenoyl-3-(9Z,12Z)-octadecadienoyl-sn-glycerol + 1-(9Z-octadecenoyl)-sn-glycero-3-phosphoethanolamine

Left side:
- 1-(9Z)-octadecenoyl-2-(9Z,12Z)-octadecadienoyl-sn-glycero-3-phosphoethanolamine [1-oleoyl-2-linoleoyl-sn-glycero-3-phosphoethanolamine zwitterion]: CHEBI:74977; formula C41H76NO8P, charge 0; SMILES CCCCC/C=C\C/C=C\CCCCCCCC(=O)O[C@H](COC(=O)CCCCCCC/C=C\CCCCCCCC)COP(=O)([O-])OCC[NH3+]
- 1,2-di-(9Z-octadecenoyl)-sn-glycerol [1,2-dioleoyl-sn-glycerol]: CHEBI:52333; formula C39H72O5, charge 0; SMILES CCCCCCCC/C=C\CCCCCCCC(=O)OC[C@H](CO)OC(=O)CCCCCCC/C=C\CCCCCCCC
Right side:
- 1,2-di-(9Z)-octadecenoyl-3-(9Z,12Z)-octadecadienoyl-sn-glycerol [1,2-dioleoyl-3-linoleoyl-sn-glycerol]: CHEBI:77683; formula C57H102O6, charge 0; SMILES CCCCC/C=C\C/C=C\CCCCCCCC(=O)OC[C@@H](COC(=O)CCCCCCC/C=C\CCCCCCCC)OC(=O)CCCCCCC/C=C\CCCCCCCC
- 1-(9Z-octadecenoyl)-sn-glycero-3-phosphoethanolamine [1-oleoyl-sn-glycero-3-phosphoethanolamine zwitterion]: CHEBI:74971; formula C23H46NO7P, charge 0; SMILES CCCCCCCC/C=C\CCCCCCCC(=O)OC[C@@H](O)COP(=O)([O-])OCC[NH3+]
Reaction SMILES (left to right): CCCCC/C=C\C/C=C\CCCCCCCC(=O)O[C@H](COC(=O)CCCCCCC/C=C\CCCCCCCC)COP(=O)([O-])OCC[NH3+].CCCCCCCC/C=C\CCCCCCCC(=O)OC[C@H](CO)OC(=O)CCCCCCC/C=C\CCCCCCCC>>CCCCC/C=C\C/C=C\CCCCCCCC(=O)OC[C@@H](COC(=O)CCCCCCC/C=C\CCCCCCCC)OC(=O)CCCCCCC/C=C\CCCCCCCC.CCCCCCCC/C=C\CCCCCCCC(=O)OC[C@@H](O)COP(=O)([O-])OCC[NH3+]
Status: approved, chemically balanced.

Enzymes curated in Swiss-Prot (1 proteins, 1 organisms):
- Saccharomyces cerevisiae (strain ATCC 204508 / S288c) (Baker's yeast): LRO1, Phospholipid:diacylglycerol acyltransferase (P40345; physiological direction left-to-right; experimental; PMID:18037386)

Literature: PMID:18037386
